EC 4.2.3.13: (+)-delta-cadinene synthase (BRENDA) (part 2 of 2)
Reaction: (2E,6E)-farnesyl diphosphate = (+)-delta-Cadinene + diphosphate

Subunits:
- x * 64200, calculated; Helianthus annuus [Goepfert 2009]
- x * 64200, calculated from amino acid sequence; Helianthus annuus [Goepfert 2009]
- x * 64600, about, sequence calculation; Piper nigrum [Jin 2018]
- monomer (1 * 64000, gel filtration, SDS-PAGE); Gossypium arboreum [ennadios 2009]
- monomer (1 * 64000-65000, SDS-PAGE); Gossypium hirsutum [Davis 1996]

Molecular weight:
- 45000 Da (gel filtration); Gossypium hirsutum [Davis 1996]
- 64000 Da (1 * 64000, gel filtration, SDS-PAGE); Gossypium arboreum [ennadios 2009]
- 64000 Da (SDS-PAGE); Gossypium hirsutum [Townsend 2005]
- 64060 Da (calculated from DNA sequence, CAD1-A isozyme); Gossypium arboreum [Chen 1996]
- 64100 Da (calculated from DNA sequence); Gossypium arboreum [Chen 1995]
- 64120 Da (calculated from DNA sequence); Gossypium arboreum [Chen 1995]
- 64200 Da (x * 64200, calculated); Helianthus annuus [Goepfert 2009]
- 64200 Da (x * 64200, calculated from amino acid sequence); Helianthus annuus [Goepfert 2009]

pH optimum:
- 6.7-8; Gossypium arboreum [Chen 1995]
- 7-7.5 (enzyme form CAD1-C); Gossypium arboreum [Chen 1996]
- 7.5 (assay at); Gossypium arboreum [Loizzi 2018]
- 8.7 (enzyme form CAD1-A); Gossypium arboreum [Chen 1996]

pH range:
- 6.8-8.7 (62% of maximal activity at pH 6.8, enzyme form CAD1-A); Gossypium arboreum [Chen 1996]
- 7-8.7 (60% of maximal activity at pH 8.7, enzyme form CAD1-C); Gossypium arboreum [Chen 1996]

Temperature optimum:
- 25 °C (assay at); Gossypium arboreum [Loizzi 2018]

Stability:
- loss of activity during freezing and thawing is gradually restored during incubation at 0°C, complete recovery after 4-5 h; Gossypium hirsutum [Davis 1995]

Storage:
- -20°C, stable for at least 1 year; Gossypium hirsutum [Davis 1995]
- -20°C, stable for at least 4 weeks; Gossypium arboreum [Chen 1995]

Crystal structure:
- crystal structure analysis, PDB ID 3G4F; Gossypium hirsutum [Zebelo 2016]
- hanging drop vapor diffusion method; Gossypium arboreum [ennadios 2009]
- modeled from amino acid sequence of CDN1-C1, in SWISS-MODEL automated homology modeling server; Gossypium arboreum [Benedict 2001]

Cloning:
- expressed in Escherichia coli; Gossypium hirsutum, Gossypium arboreum, Coprinopsis cinerea [Townsend 2005, ennadios 2009, Agger 2009]
- expressed in Escherichia coli BL21(DE3) cells; Coprinopsis cinerea, Gossypium arboreum [Agger 2009, Loizzi 2018, Gonzalez 2016]
- expressed in Saccharomyces cerevisiae strain EPY300 as a thioredoxin-fusion protein; Helianthus annuus [Goepfert 2009]
- expression in Escherichia coli; Gossypium arboreum [Meng 1999]
- expression in Escherichia coli of a cDNA isolated and amplified from a cell culture infected with Verticillium dahliae; Gossypium arboreum [Chen 1995]
- expression in Escherichia coli of CDN1-C1; Gossypium arboreum [Benedict 2001]
- expression in Escherichia coli of the CAD1-A isoenzyme, 80% of homology with CAD1-C isoenzyme; Gossypium arboreum [Chen 1996]
- expression in Saccharomyces cerevisiae and Escherichia coli; Phyla dulcis [Attia 2012]
- exprsssion in Escherichia coli and Saccharomyces cerevisiae; Ricinus communis [Xie 2012]
- gene Cdn1-C1, real-time PCR expression analysis; Gossypium hirsutum [Zebelo 2016]
- gene PnTPS2, sequence comparisons and phylogenetic analysis, recombinant expression in Saccharomyces cerevisiae strain EPY300. PnTPS2-transformed yeast cells accumulate delta-cadinol as a major product (91%) and smaller amounts of alpha-cadinene (2%) and delta-cadinene (7%); Piper nigrum [Jin 2018]
- recombinant expression of His6-tagged wild-type and mutant enzymes in Escherichia coli strain BL21(DE3); Gossypium arboreum [Loizzi 2018]
- thioredoxin-fusion protein expressed in Escherichia coli, expressed in Saccharomyces cerevisiae EPY300; Helianthus annuus [Goepfert 2009]

Purification:
- affinity chromatography, chromatography on glutathione-Sepharose-4B column and anion-exchange column; Gossypium arboreum [Benedict 2001]
- CAD1-A isoenzyme; Gossypium arboreum [Chen 1996]
- DEAE-Sepharose column chromatography; Gossypium arboreum [Gonzalez 2016]
- N-terminal fusion of 10x His-tag, purification by affinity chromatography under native and denaturing conditions; Gossypium hirsutum [Townsend 2005]
- Ni-NTA affinity chromatography; Helianthus annuus [Goepfert 2009]
- Ni-NTA affinity column chromatography; Helianthus annuus [Goepfert 2009]
- Ni-NTA column chromatography; Gossypium arboreum [Loizzi 2018]
- purification of a recombinant enzyme using histidine affinity chromatography; Gossypium arboreum [Chen 1995]
- recombinant His6-tagged wild-type and mutant enzymes from Escherichia coli strain BL21(DE3) by nickel affinity chromatography, diaylsis, and ultrafiltration; Gossypium arboreum [Loizzi 2018]
- slurry homogenization and centrifugation; Gossypium hirsutum [Bianchini 1999]
- soluble at pH 11.6, ion exchange chromatography (DEAE), gel filtration; Gossypium arboreum [ennadios 2009]
- to homogeneity, several chromatographic steps, including hydroxyapatite, phenyl-agarose and anion-exchange chromatography; Gossypium hirsutum [Davis 1996]

Application:
- agriculture (RNAi is used to disrupt gossypol biosynthesis in cotton seed tissue by interfering with the expression of the delta-cadinene synthase gene during seed development. It is possible to significantly reduce cottonseed-gossypol levels in a stable and heritable manner. The levels of gossypol and related terpenoids in the foliage and floral parts are not diminished, and thus their potential function in plant defense against insects and diseases remains untouched. A targeted genetic modification, applied to an underutilized agricultural byproduct, provides a mechanism to open up a new source of nutrition for hundreds of millions of people); Gossypium hirsutum [Sunilkumar 2006]
- synthesis (expression in Saccharomyces cerevisiae leads to a titer of (-)-alpha-copaene of 9 mg/l at 48 h and around 7 mg/l in Escherichia coli, and the titer of (+)-delta-cadinene is 6 mg/l in Saccharomyces cerevisiae and 3.5 mg/l in Escherichia coli); Ricinus communis [Xie 2012]

Names used:
- (+)-delta-cadinene synthase; Gossypium hirsutum [Townsend 2005]
- (+)-delta-cadinene synthase isoenzyme XC1; Gossypium arboreum [ennadios 2009]
- bifunctional sesquiterpene synthase 1; Phyla dulcis [Attia 2012]
- CAD; Gossypium hirsutum [Zebelo 2016]
- cadinene synthase; Helianthus annuus [Goepfert 2009]
- cadinene synthase (UniProt); Piper nigrum [Jin 2018]
- cadinol/cadinene synthase; Piper nigrum [Jin 2018]
- CDN1; Gossypium hirsutum [Zebelo 2016]
- Cdn1-C1; Gossypium hirsutum [Zebelo 2016]
- Cdn1-C14; Gossypium hirsutum [Zebelo 2016]
- Cop4; Coprinopsis cinerea [Agger 2009]
- DCS; Gossypium arboreum [Loizzi 2018, Gonzalez 2016]
- Dcs1; Gossypium arboreum [Loizzi 2018]
- delta-cadinene synthase; Coprinopsis cinerea, Gossypium arboreum, Gossypium hirsutum [Agger 2009, Loizzi 2018, Gonzalez 2016, Zebelo 2016]
- PnCO/CDS; Piper nigrum [Jin 2018]
- PnTPS2; Piper nigrum [Jin 2018]
- sesquiterpene synthase; Helianthus annuus [Goepfert 2009]
- TPS1; Phyla dulcis, Ricinus communis [Attia 2012, Xie 2012]
- TPS2 (isoform); Helianthus annuus [Goepfert 2009]

References:
[Davis 1995] Davis, G.D.; Essenberg, M. (+)-delta-Cadinene is a product of sesquiterpene cyclase activity in cotton (1995), Phytochemistry, 39, 553-567.
[Davis 1996] Davis, E.M.; Tsuji, J.; Davis, G.D.; Pierce, M.L.; Essenberg, M. Purification of (+)-delta-cadinene synthase, a sesquiterpene cyclase from bacteria-inoculated cotton foliar tissue (1996), Phytochemistry, 41, 1047-1055.
[Chen 1996] Chen, X.Y.; Wang, M.; Chen, Y.; Davisson, V.J.; Heinstein, P. Cloning and heterologous expression of a second (+)-delta-cadinene synthase from Gossypium arboreum (1996), J. Nat. Prod., 59, 944-951.
[Chen 1995] Chen, X.Y.; Chen, Y.; Heinstein, P.; Davisson, V.J. Cloning, expression, and characterization of (+)-delta-cadinene synthase: a catalyst for cotton phytoalexin biosynthesis (1995), Arch. Biochem. Biophys., 324, 255-266.
[Bianchini 1999] Bianchini, G.M.; Stipanovic, R.D.; Bell, A.A. Induction of delta-cadinene synthase and sesquiterpenoid phytoalexins in cotton by Verticillium dahliae (1999), J. Agric. Food Chem., 47, 4403-4406.
[Benedict 2001] Benedict, C.R.; Lu, J.L.; Pettigrew, D.W.; Liu, J.; Stipanovic, R.D.; Williams, H.J. The cyclization of farnesyl diphosphate and nerolidyl diphosphate by a purified recombinant delta-cadinene synthase (2001), Plant Physiol., 125, 1754-1765.
[Meng 1999] Meng, Y.L.; Jia, J.W.; Liu, C.J.; Liang, W.Q.; Heinstein, P.; Chen, X.Y. Coordinated accumulation of (+)-delta-cadinene synthase mRNAs and gossypol in developing seeds of Gossypium hirsutum and a new member of the cad1 family from G. arboreum (1999), J. Nat. Prod., 62, 248-252.
[Townsend 2005] Townsend, B.J.; Poole, A.; Blake, C.J.; Llewellyn, D.J. Antisense suppression of a (+)-delta-cadinene synthase gene in cotton prevents the induction of this defense response gene during bacterial blight infection but not its constitutive expression (2005), Plant Physiol., 138, 516-528.
[Sunilkumar 2006] Sunilkumar, G.; Campbell, L.M.; Puckhaber, L.; Stipanovic, R.D.; Rathore, K.S. Engineering cottonseed for use in human nutrition by tissue-specific reduction of toxic gossypol (2006), Proc. Natl. Acad. Sci. USA, 103, 18054-18059.
[ennadios 2009] ennadios, H.A.; Gonzalez, V.; Di Costanzo, L.; Li, A.; Yu, F.; Miller, D.J.; Allemann, R.K.; Christianson, D.W. Crystal structure of (+)-delta-cadinene synthase from Gossypium arboreum and evolutionary divergence of metal binding motifs for catalysis (2009), Biochemistry, 48, 6175-6183.
[Goepfert 2009] Goepfert, J.C.; Macnevin, G.; Ro, D.K.; Spring, O. Identification, functional characterization and developmental regulation of sesquiterpene synthases from sunflower capitate glandular trichomes (2009), BMC Plant Biol., 9, 86.
[Agger 2009] Agger, S.; Lopez-Gallego, F.; Schmidt-Dannert, C. Diversity of sesquiterpene synthases in the basidiomycete Coprinus cinereus (2009), Mol. Microbiol., 72, 1181-1195.
[Attia 2012] Attia, M.; Kim, S.U.; Ro, D.K. Molecular cloning and characterization of (+)-epi-alpha-bisabolol synthase, catalyzing the first step in the biosynthesis of the natural sweetener, hernandulcin, in Lippia dulcis (2012), Arch. Biochem. Biophys., 527, 37-44.
[Xie 2012] Xie, X.; Kirby, J.; Keasling, J.D. Functional characterization of four sesquiterpene synthases from Ricinus communis (castor bean) (2012), Phytochemistry, 78, 20-28.
[Jin 2018] Jin, Z.; Kwon, M.; Lee, A.R.; Ro, D.K.; Wungsintaweekul, J.; Kim, S.U. Molecular cloning and functional characterization of three terpene synthases from unripe fruit of black pepper (Piper nigrum) (2018), Arch. Biochem. Biophys., 638, 35-40 .
[Loizzi 2018] Loizzi, M.; Gonzalez, V.; Miller, D.J.; Allemann, R.K. Nucleophilic water capture or proton loss single amino acid switch converts delta-cadinene synthase into germacradien-4-ol synthase (2018), ChemBioChem, 19, 100-105 .
[Gonzalez 2016] Gonzalez, V.; Grundy, D.J.; Faraldos, J.A.; Allemann, R.K. The amino-terminal segment in the beta-domain of delta-cadinene synthase is essential for catalysis (2016), Org. Biomol. Chem., 14, 7451-7454 .
[Zebelo 2016] Zebelo, S.; Song, Y.; Kloepper, J.W.; Fadamiro, H. Rhizobacteria activates (+)-delta-cadinene synthase genes and induces systemic resistance in cotton against beet armyworm (Spodoptera exigua) (2016), Plant Cell Environ., 39, 935-943 .